precorrin-3 methylase CobJ (cobJ, PA2903); also called cbiH

Organism: Pseudomonas aeruginosa PAO1
Location: Cytoplasmic
General function: cofactor biosynthetic process, cobalamin biosynthetic process, metabolic process
Specific function: methyltransferase activity

Gene Ontology
Function: methyltransferase activity
Process: cofactor biosynthetic process; cobalamin biosynthetic process; metabolic process